Organism: Homo sapiens
EC: 6.2.1.3

Function:
Activation of long-chain fatty acids for both synthesis of cellular lipids, and degradation via beta-oxidation. Preferentially uses palmitoleate, oleate and linoleate.

Reactions catalysed:
Palmitic acid + Adenosine triphosphate + Coenzyme A => Palmityl-CoA + Adenosine monophosphate + Pyrophosphate

Enzyme or complex: Long-chain-fatty-acid--CoA ligase 1 (ACSL1, UniProt P33121)